TGF and RBM5 signaling cascade
Role of RNA-binding protein 5 in the diagnosis and chemotherapeutic response of lung cancer. Yanling Xu, et al. Oncol Lett. 2019 Feb;17(2):2013-2019. PMC6341905, F1

TGF and RBM5 signaling cascade. The left hand side of the image illustrates cell growth pathways. Mutations in EGFR, HER2, or KRAS result in enhanced tumor cell growth and reduced apoptosis. Mutant RAS (G12V) results in RBM5 expression and cell survival. Likewise, increased EGFR and HER2 activation lead to phosphorylation and subsequent inhibition of the apoptotic activity of BAD. The right hand side of the image illustrates the apoptosis pathway. RBM5 overexpression is associated with BCL-XL downregulation and BAX upregulation, which induces cytochrome c release from the mitochondria and activates caspase-9 and caspase-3. Antisense RBM5 transfection leads to BCL-2 expression. TGF, transforming growth factor; RBM5, RNA-binding protein 5; EGFR, epidermal growth factor receptor; HER2, human epidermal growth factor receptor 2; BAD, BCL2 associated agonist of cell death; PI3K, phosphoinositide 3-kinase; BCL-2, apoptosis regulator BCL-2; ERK, extracellular signal-regulated kinase; MKP1, mitogen activated protein kinase phosphatase 1; SHC, SHC adaptor protein; STAT, signal transducer and activator of transcription; KRAS, KRAS proto-oncogene GTPase; AP1, activator protein 1; JNK, c-Jun N-terminal kinase; AKT, RAC-α serine/threonine-protein kinase; PTEN, phosphatase and tensin homolog; BAX, apoptosis regulator BAX; BCL-XL, BCL-2-like 1; Apaf-1, apoptotic protease activating factor-1.

Candidate Homo sapiens genes, from OCR of the figure and alias matching: TGFA, EGF, RBM5, BAD, BAX, PTEN
